CreA protein
KEGG ortholog K05805
Symbol: creA

## Genes in model organisms
* Escherichia coli K-12 MG1655: creA
* Pseudomonas aeruginosa PAO1: PA4564
